Organism: Roseiflexus sp. RS-1
Source: RegPrecise 3
Regulator type: RNA regulatory element
Size: 14 genes in 4 operons
Method: comparative genomics reconstruction; positions are relative to the first gene's start codon

Regulated operons:
- tenA-RoseRS_1027. Element: TACCGTTCCGTAGGG... at -221 (score 60.4). Genes: tenA (RoseRS_1028): Thiaminase II (EC 3.5.99.2); RoseRS_1027: hypothetical protein.
- COG0011-thiX-thiY-thiZ. Element: AGGGGAGCCAGGAGA... at -218 (score 59.6). Genes: COG0011 (RoseRS_0668): Cytoplasmic thiamin-binding component of thiamin ABC transporter, COG0011 family; thiX (RoseRS_0669): Hydroxymethylpyrimidine ABC transporter, transmembrane component; thiY (RoseRS_0670): Hydroxymethylpyrimidine ABC transporter, substrate-binding component; thiZ (RoseRS_0671): Hydroxymethylpyrimidine ABC transporter, ATPase component.
- thiE-thiM-thiW-ecfA-ecfA-ecfT-thiD. Element: ACGGCGCCACTGGGG... at -183 (score 68.2). Genes: thiE (RoseRS_1927): Thiamin-phosphate pyrophosphorylase (EC 2.5.1.3); thiM (RoseRS_1926): Hydroxyethylthiazole kinase (EC 2.7.1.50); thiW (RoseRS_1925): Substrate-specific component ThiW of predicted thiazole ECF transporter; ecfA (RoseRS_1924): ATPase component of general energizing module of ECF transporters; ecfA (RoseRS_1923): ATPase component of general energizing module of ECF transporters; ecfT (RoseRS_1922): Transmembrane component of general energizing module of ECF transporters; thiD (RoseRS_1921): Phosphomethylpyrimidine kinase (EC 2.7.4.7).
- cytX. Element: TAAGCGTGTATGAGG... at -175 (score 73.8). Genes: cytX (RoseRS_2771): Predicted hydroxymethylpyrimidine transporter CytX.

Regulon: TPP regulon
Biological process: Thiamine biosynthesis
Effector: Thiamine pyrophosphate
Regulator family: RF00059
Regulog: TPP - Chloroflexia
